Pathway figure: Extracellular signalling roles of S1P
Paper: The signalling roles of sphingosine‐1‐phosphate derived from red blood cells and platelets. Farhana Tukijan, et al. Br J Pharmacol. 2018 Oct;175(19):3741-3746. PMC6135780, F1
Possible Homo sapiens genes, matched automatically to the figure's text: MFSD2B, SPNS2, ELL

Caption: Extracellular signalling roles of S1P. Sphingosine‐1‐phosphate is transported out from haematopoietic cells by Mfsd2b and by Spns2 from endothelial cells. S1P plays a role as an extracellular signalling lipid in which it activates five different GPCRs, namely, S1P1–5. The S1P1 receptor (S1P1) is one of the most abundant receptors expressed in blood endothelial cells and T and B lymphocytes. In blood, S1P is mainly generated by erythrocytes and platelets. Mfsd2b is the transporter for S1P in these cells. In the endothelium, S1P is released via Spns2, especially in the lymphatic system. Both Mfsd2b and Spns2 contribute to blood S1P, which is critical for maintaining the functions of blood vessels via activation of S1P1 receptors on endothelial cells or S1P2/3 receptors (S1P2/3) on vascular smooth muscle cells. An active S1P signalling pathway is essential for blood vessel integrity and vascular tone. It is not known whether Spns2 releases S1P on both sides of endothelium. EC, endothelial cells; VSMC, vascular smooth muscle cells.
